1,2-diacyl-sn-glycero-3-phospho-1D-myo-inositol-3-phosphate

SwissLipids class SLM:000000344.
Abbreviation: PIP[3]
Synonyms: 1-phosphatidyl-1D-myo-inositol-3-phosphate
Parent class: Phosphatidylinositol monophosphate
Formula: C11H15O16P2R2
SMILES: [H][C@@](COC([*])=O)(COP([O-])(=O)O[C@H]1[C@H](O)[C@@H](O)[C@H](O)[C@@H](OP([O-])([O-])=O)[C@H]1O)OC([*])=O
ChEBI: CHEBI:58088
Lipid structures in the class: 7056
PMIDs: 10625610, 10805725, 10900271, 11277933, 12890864, 16123124, 20164195, 20463662, 22922100, 24070612, 7608176, 7628435, 9235916, 9295334, 9337861, 9830063

ATP + 1,2-diacyl-sn-glycero-3-phospho-1D-myo-inositol => ADP + H+ + 1,2-diacyl-sn-glycero-3-phospho-1D-myo-inositol-3-phosphate (RHEA:12710), catalysed by PIK3C2A (Homo sapiens), PIK3C2B (Homo sapiens), PIK3C3 (Homo sapiens), PIK3CG (Homo sapiens), PIK3CD (Homo sapiens)
1,2-diacyl-sn-glycero-3-phospho-1D-myo-inositol-3,4-bisphosphate + H2O => phosphate + 1,2-diacyl-sn-glycero-3-phospho-1D-myo-inositol-3-phosphate (RHEA:17194), catalysed by Inpp4b (Rattus norvegicus), Inpp4a (Rattus norvegicus), INPP4B (Homo sapiens), INPP4A (Homo sapiens), Inpp4a (Mus musculus)
H2O + 1,2-diacyl-sn-glycero-3-phospho-1D-myo-inositol-3-phosphate => phosphate + 1,2-diacyl-sn-glycero-3-phospho-1D-myo-inositol (RHEA:12317), catalysed by SAC1 (Saccharomyces cerevisiae S288c), Mtmr7 (Mus musculus)
Proteins acting on it or on its members in Homo sapiens (Human): PIK3C2A (Phosphatidylinositol 4-phosphate 3-kinase C2 domain-containing subunit alpha), PIK3C2B (Phosphatidylinositol 4-phosphate 3-kinase C2 domain-containing subunit beta), INPP4B (Inositol polyphosphate 4-phosphatase type II), INPP4A (Inositol polyphosphate-4-phosphatase type I A), PIK3C3 (Phosphatidylinositol 3-kinase catalytic subunit type 3), PIK3CG (Phosphatidylinositol 4,5-bisphosphate 3-kinase catalytic subunit gamma isoform), PIK3CD (Phosphatidylinositol 4,5-bisphosphate 3-kinase catalytic subunit delta isoform)
Proteins acting on it or on its members in Rattus norvegicus (Rat): Inpp4b (Type II inositol 3,4-bisphosphate 4-phosphatase), Inpp4a (Inositol polyphosphate-4-phosphatase type I A)
Proteins acting on it or on its members in Mus musculus (Mouse): Inpp4a (Inositol polyphosphate-4-phosphatase type I A), Mtmr7 (Phosphatidylinositol-3-phosphate phosphatase MTMR7)
Proteins acting on it or on its members in Saccharomyces cerevisiae (strain ATCC 204508 / S288c) (Baker's yeast): SAC1 (Phosphatidylinositol-3-phosphatase SAC1)